SEPTIN5: pathway-derived functional interactions
Reactome functional interaction network. Organism: Homo sapiens.

SEPTIN5 is acted on by [catalysis] PSMA3, PSMA5, PSMA6, PSMB10, UBE2L6.
SEPTIN5 is acted on by [expression control] CCNT2, RAD21, SMC3.
SEPTIN5 is functionally linked, without direction, to [same complex, shared input] PRKN, STX12, STX7.